EC 3.6.5.5: dynamin GTPase (BRENDA) (part 2 of 6)
Reaction: GTP + H2O = GDP + phosphate

Sauvonnet, N.; Dujeancourt, A.; Dautry-Varsat, A. Cortactin and dynamin are required for the clathrin-independent endocytosis of gammac cytokine receptor (2005), J. Cell Biol., 168, 155-163.
Organisms: Homo sapiens
Natural substrates and products: GTP + H2O -> GDP + phosphate (dynamin is required for the clathrin-independent endocytosis of gamma cytokine receptor)
Substrates and products: GTP + H2O -> GDP + phosphate
Source tissue: HeLa cell; HEp-2 cell

Narayanan, R.; Leonard, M.; Song, B.D.; Schmid, S.L.; Ramaswami, M. An internal GAP domain negatively regulates presynaptic dynamin in vivo: a two-step model for dynamin function (2005), J. Cell Biol., 169, 117-126.
Organisms: Drosophila sp. (in: flies)
Natural substrates and products: GTP + H2O -> GDP + phosphate
Variants: mutations in shibire, the Drosophila dynamin, cause temperature-sensitive defects in endocytosis. The ts2 mutation, which occurs in the switch 2 region of dynamins GTPase domain, compromises GTP binding affinity. Three second-site suppressor mutations, one in the switch 1 region of the GTPase domain and two in the GTPase effector domain, dynamins putative GAP, fully rescue the shi ts2 defects in synaptic vesicle recycling

Zanner, R.; Gratzl, M.; Prinz, C. Expression of the endocytic proteins dynamin and amphiphysin in rat gastric enterochromaffin-like cells (2004), J. Cell Sci., 117, 2369-2376.
Organisms: Rattus norvegicus
Protein: Dnm1 (P21575), Dnm2 (P39052)
Localisation: cell surface (dynamin-1); cell surface (dynamin-2); cytoplasm (dynamin-1); cytoplasm (dynamin-2); perinuclear space (dynamin-3)
Source tissue: enterochromaffin-like cell (dynamin-1, endocrine cell of the gastric mucosa); enterochromaffin-like cell (dynamin-2, endocrine cell of the gastric mucosa); enterochromaffin-like cell (low abundance of dynamin-3, endocrine cell of the gastric mucosa)
Names used: dynamin-1; dynamin-2; dynamin-3

Varadi, A.; Johnson-Cadwell, L.I.; Cirulli, V.; Yoon, Y.; Allan, V.J.; Rutter, G.A. Cytoplasmic dynein regulates the subcellular distribution of mitochondria by controlling the recruitment of the fission factor dynamin-related protein-1 (2004), J. Cell Sci., 117, 4389-4400.
Organisms: Homo sapiens
Natural substrates and products: GTP + H2O; comment, then products: the dynein/dynactin complex plays an unexpected role in the regulation of mitochondrial morphology in living cells, by controlling the recruitment of Drp1 to these organelles GDP + phosphate
Substrates and products: GTP + H2O -> GDP + phosphate; GTP + H2O the dynein/dynactin complex plays an unexpected role in the regulation of mitochondrial morphology in living cells, by controlling the recruitment of Drp1 to these organelles; products: GDP + phosphate
Localisation: cytoplasm
Source tissue: HeLa cell

Zhu, J.; Zhou, K.; Hao, J.J.; Liu, J.; Smith, N.; Zhan, X. Regulation of cortactin/dynamin interaction by actin polymerization during the fission of clathrin-coated pits (2005), J. Cell Sci., 118, 807-817.
Organisms: Rattus norvegicus
Natural substrates and products: Arp2/3-mediated actin polymerization regulates the accessibility of cortactin to dynamin 2 and implies a novel mechanism by which cortactin and dynamin drive the fission of clathrin-coated pits in an actin polymerization dependent manner
Names used: dynamin 2

Hill, T.; Odell, L.R.; Edwards, J.K.; Graham, M.E.; McGeachie, A.B.; Rusak, J.; Quan, A.; Abagyan, R.; Scott, J.L.; Robinson, P.J.; McCluskey, A. Small molecule inhibitors of dynamin I GTPase activity: development of dimeric tyrphostins (2005), J. Med. Chem., 48, 7781-7788.
Organisms: Ovis aries
Natural substrates and products: GTP + H2O -> GDP + phosphate (GTPase is required for endocytosis)
Substrates and products: GTP + H2O -> GDP + phosphate
Inhibitors (-): 2-cyano-3-(3,4-dihydroxyphenyl)acrylic acid 2-[2-cyano-3-(3,4-dihydroxyphenyl)acryloyloxy]butyl ester (IC50: 0.061 mM); 2-cyano-3-(3,4-dihydroxyphenyl)acrylic acid 2-[2-cyano-3-(3,4-dihydroxyphenyl)acryloyloxy]ethyl ester (IC50: 0.042 mM); 2-cyano-3-(3,4-dihydroxyphenyl)acrylic acid 2-[2-cyano-3-(3,4-dihydroxyphenyl)acryloyloxy]propyl ester (IC50: 0.038 mM); 2-cyano-N-[2-[2-cyano-3-(3,4,5-trihydroxyphenyl)acryloylamino]ethyl]-3-(3,4,5-trihydroxyphenyl)acrylamide (IC50: 0.0017 mM); 2-cyano-N-[2-[2-cyano-3-(3,4-dihydroxy-4-methoxyphenyl)acryloylamino]ethyl]-3-(3,4-dihydroxy-5-methoxyphenyl) acrylamide (IC50: 0.009 mM); 2-cyano-N-[3-[2-cyano-3-(3,4,5-trihydroxyphenyl)acryloylamino]hexyl]-3-(3,4,5-trihydroxyphenyl)acrylamide (IC50: 0.006 mM); 2-cyano-N-[3-[2-cyano-3-(3,4-dihydroxy-5-methoxy-phenyl)acryloylamino]hexyl]-3-(3,4-dihydroxy-5-methoxyphenyl)acrylamide (IC50: 0.08 mM); 2-cyano-N-[3-[2-cyano-3-(3,4-dihydroxy-5-methoxy-phenyl)acryloylamino]pentyl]-3-(3,4-dihydroxy-5-methoxyphenyl)acrylamide (IC50: 0.008 mM); 2-cyano-N-[3-[2-cyano-3-(3,4-dihydroxy-5-methoxyphenyl)acryloylamino]butyl]-3-(3,4-dihydroxy-5-methoxyphenyl)acrylamide (IC50: 0.008 mM); 2-cyano-N-[3-[2-cyano-3-(3,4-dihydroxy-5-methoxyphenyl)acryloylamino]propyl]-3-(3,4-dihydroxy-5-meth-oxyphenyl)acrylamide (IC50: 0.005 mM); 2-cyano-N-[3-[2-cyano-3-(3,4-dihydroxyphenyl)acryloylamino]-2-hydroxypropyl]-3-(3,4-dihydroxyphenyl)acrylamide (IC50: 0.0051 mM); catechol-acrylamide (IC50: 0.0051 mM)
IC50: 0.0017 mM for 2-cyano-N-[2-[2-cyano-3-(3,4,5-trihydroxyphenyl)acryloylamino]ethyl]-3-(3,4,5-trihydroxyphenyl)acrylamide (IC50: 0.0017 mM); 0.005 mM for 2-cyano-N-[3-[2-cyano-3-(3,4-dihydroxy-5-methoxyphenyl)acryloylamino]propyl]-3-(3,4-dihydroxy-5-meth-oxyphenyl)acrylamide (IC50: 0.005 mM); 0.0051 mM for catechol-acrylamide (IC50: 0.0051 mM); 0.0051 mM for 2-cyano-N-[3-[2-cyano-3-(3,4-dihydroxyphenyl)acryloylamino]-2-hydroxypropyl]-3-(3,4-dihydroxyphenyl)acrylamide (IC50: 0.0051 mM); 0.006 mM for 2-cyano-N-[3-[2-cyano-3-(3,4,5-trihydroxyphenyl)acryloylamino]hexyl]-3-(3,4,5-trihydroxyphenyl)acrylamide (IC50: 0.006 mM); 0.008 mM for 2-cyano-N-[3-[2-cyano-3-(3,4-dihydroxy-5-methoxyphenyl)acryloylamino]butyl]-3-(3,4-dihydroxy-5-methoxyphenyl)acrylamide (IC50: 0.008 mM); 0.008 mM for 2-cyano-N-[3-[2-cyano-3-(3,4-dihydroxy-5-methoxy-phenyl)acryloylamino]pentyl]-3-(3,4-dihydroxy-5-methoxyphenyl)acrylamide (IC50: 0.008 mM); 0.009 mM for 2-cyano-N-[2-[2-cyano-3-(3,4-dihydroxy-4-methoxyphenyl)acryloylamino]ethyl]-3-(3,4-dihydroxy-5-methoxyphenyl) acrylamide (IC50: 0.009 mM); 0.038 mM for 2-cyano-3-(3,4-dihydroxyphenyl)acrylic acid 2-[2-cyano-3-(3,4-dihydroxyphenyl)acryloyloxy]propyl ester (IC50: 0.038 mM); 0.042 mM for 2-cyano-3-(3,4-dihydroxyphenyl)acrylic acid 2-[2-cyano-3-(3,4-dihydroxyphenyl)acryloyloxy]ethyl ester (IC50: 0.042 mM); 0.061 mM for 2-cyano-3-(3,4-dihydroxyphenyl)acrylic acid 2-[2-cyano-3-(3,4-dihydroxyphenyl)acryloyloxy]butyl ester (IC50: 0.061 mM); 0.08 mM for 2-cyano-N-[3-[2-cyano-3-(3,4-dihydroxy-5-methoxy-phenyl)acryloylamino]hexyl]-3-(3,4-dihydroxy-5-methoxyphenyl)acrylamide (IC50: 0.08 mM)
Source tissue: brain
Names used: dynamin I

Yoshida, Y.; Takei, K. Stimulation of dynamin GTPase activity by amphiphysin (2005), Methods Enzymol., 404, 528-537.
Organisms: Bos taurus
Substrates and products: GTP + H2O -> GDP + phosphate
Activators (+): amphiphysin (stimulation of dynamin GTPase activity)
Source tissue: brain

Quan, A.; Robinson, P.J. Rapid purification of native dynamin I and colorimetric GTPase assay (2005), Methods Enzymol., 404, 556-569.
Organisms: Ovis aries
Natural substrates and products: GTP + H2O -> GDP + phosphate (the enzyme is involved in membrane constriction and fission during receptor-mediated endocytosis and synaptic vesicle endocytosis)
Substrates and products: GTP + H2O -> GDP + phosphate
Source tissue: brain
Names used: dynamin I

Sever, S.; Skoch, J.; Bacskai, B.J.; Newmyer, S.L. Assays and functional properties of auxilin-dynamin interactions (2005), Methods Enzymol., 404, 570-585.
Organisms: Homo sapiens
Natural substrates and products: GTP + H2O -> GDP + phosphate (GTPase dynamin is required for budding of clathrin-coated vesicles from plasma membrane. Auxilin cooperates with dynamin during vesicle formation. DEscription of four assays that monitor auxilin-dynamin interactions)
Names used: dynamin-1

Ghosh-Roy, A.; Desai, B.S.; Ray, K. Dynein light chain 1 regulates dynamin-mediated F-actin assembly during sperm individualization in Drosophila (2005), Mol. Biol. Cell, 16, 3107-3116.
Organisms: Drosophila sp. (in: flies)
Natural substrates and products: GTP + H2O -> GDP + phosphate (dynein light chain 1 regulates dynamin-mediated F-actin assembly during sperm individualization in Drosophila)
Substrates and products: GTP + H2O -> GDP + phosphate
Names used: DLC1; dynein light chain 1

Bruzzaniti, A.; Neff, L.; Sanjay, A.; Horne, W.C.; De Camilli, P.; Baron, R. Dynamin forms a Src kinase-sensitive complex with Cbl and regulates podosomes and osteoclast activity (2005), Mol. Biol. Cell, 16, 3301-3313.
Organisms: Rattus norvegicus
Natural substrates and products: GTP + H2O -> GDP + phosphate (dynamin forms a Src kinase-sensitive complex with Cbl and regulates podosomes and osteoclast activity)
Substrates and products: GTP + H2O -> GDP + phosphate
Localisation: podosome
Source tissue: osteoclast
Names used: dynamin 2

Praefcke, G.J.; McMahon, H.T. The dynamin superfamily: universal membrane tubulation and fission molecules? (2004), Nat. Rev. Mol. Cell Biol., 5, 133-147.
Organisms: Arabidopsis thaliana, Caenorhabditis elegans, Drosophila melanogaster, Homo sapiens
Protein: DRP2A (Q9SE83) [Arabidopsis thaliana]; dyn-1 (Q9U9I9) [Caenorhabditis elegans]; shi (P27619) [Drosophila melanogaster]
Natural substrates and products: GTP + H2O -> GDP + phosphate (involved in vesicle scission) [Homo sapiens, Caenorhabditis elegans, Drosophila melanogaster, Arabidopsis thaliana]
Substrates and products: GTP + H2O -> GDP + phosphate [Homo sapiens, Caenorhabditis elegans, Drosophila melanogaster, Arabidopsis thaliana]
Localisation: endosome [Homo sapiens, Caenorhabditis elegans, Drosophila melanogaster, Arabidopsis thaliana]; Golgi trans face [Homo sapiens, Caenorhabditis elegans, Drosophila melanogaster, Arabidopsis thaliana]; plasma membrane [Homo sapiens, Caenorhabditis elegans, Drosophila melanogaster, Arabidopsis thaliana]
Names used: dDyn [Drosophila melanogaster]; Dyn1 [Caenorhabditis elegans]; dynamin-like protein 6 [Arabidopsis thaliana]; dynamin-related protein 2A [Arabidopsis thaliana]; Protein shibire [Drosophila melanogaster]

Roux, A.; Uyhazi, K.; Frost, A.; De Camilli, P. GTP-dependent twisting of dynamin implicates constriction and tension in membrane fission (2006), Nature, 441, 528-531.
Organisms: Rattus norvegicus
Natural substrates and products: GTP + H2O -> GDP + phosphate (GTP-dependent twisting of dynamin implicates constriction and tension in membrane fission)
Substrates and products: GTP + H2O -> GDP + phosphate
Source tissue: brain

Hamada, T.; Igarashi, H.; Yao, M.; Hashimoto, T.; Shimmen, T.; Sonobe, S. Purification and characterization of plant dynamin from tobacco BY-2 cells (2006), Plant Cell Physiol., 47, 1175-1181.
Organisms: Nicotiana tabacum
Protein: Bright Yellow 2
Natural substrates and products: GTP + H2O -> GDP + phosphate (NtDRP3 can bind to and bundle both microtubules and actin filaments in vitro)
Substrates and products: GTP + H2O -> GDP + phosphate
Source tissue: TBY-2 cell
Names used: Nicotiana tabacum dynamin-related protein 3; NtDRP3

Reubold, T.F.; Eschenburg, S.; Becker, A.; Leonard, M.; Schmid, S.L.; Vallee, R.B.; Kull, F.J.; Manstein, D.J. Crystal structure of the GTPase domain of rat dynamin 1 (2005), Proc. Natl. Acad. Sci. USA, 102, 13093-13098.
Organisms: Rattus norvegicus
Natural substrates and products: GTP + H2O -> GDP + phosphate
Activators (+): lipid tubule (stimulate GTPase activity)
KM: 0.046 mM for GTP (37°C, wild-type enzyme); 0.096 mM for GTP (37°C, mutant enzyme R59K); 0.241 mM for GTP (37°C, mutant enzyme R59A)
kcat: 0.0079 s-1 for GTP (37°C, mutant enzyme R59K); 0.016 s-1 for GTP (37°C, mutant enzyme R59A); 0.024 s-1 for GTP (37°C, wild-type enzyme)
Variants: R59A (kcat is 1.5fold lower than wild-type value, KM is 5.2fold higher than wild-type value); R59K (kcat is 3fold lower than wild-type value, KM is 2fold higher than wild-type value)
Crystal structure: hanging-drop method, 1.9 A crystal structure of the nucleotide-free GTPase domain of dynamin 1
Names used: dynamin 1

Lee, C.S.; Kim, I.S.; Park, J.B.; Lee, M.N.; Lee, H.Y.; Suh, P.G.; Ryu, S.H. The phox homology domain of phospholipase D activates dynamin GTPase activity and accelerates EGFR endocytosis (2006), Nat. Cell Biol., 8, 477-484.
Organisms: Rattus norvegicus
Natural substrates and products: GTP + H2O => GDP + phosphate
Activators (+): the GAP function of PLD1-PX stimulates the GTPase activity of dynamin by increasing dynamin self-assembly; phospholipase D (PLD function as a GTPase activating protein, GAP, through its phox homology domain, PX, which directly activates the GTPase domain of dynamin)
Specific activity: 0.16 µmol/min/mg (the specific rate of GTP hydrolysis of dynamin stimulated by the PLDs-PX)
Localisation: clathrin-coated vesicle (clathrin-coated pit)
Subunits: dynamin is a multidomain protein that self-assembles into higher order structures resembling rings during endocytosis
pH optimum: 7 (GTPase assay)
Temperature optimum: 22 °C (GTPase assay at room temperature)
Cloning: into the pFLAG-CMV-2 vector, five functional dynamin domains, GTPase, Middle, pleckstrin homology, GTPase effector and proline rich, are subcloned into pGEX-4T2
Purification: glutathione S-transferase-fused proteins are purified from Escherichia coli strain BL21 using glutathione-Sepharose, full-length dynamin is purified from rat brain
Names used: dynamin

Barsoum, M.J.; Yuan, H.; Gerencser, A.A.; Liot, G.; Kushnareva, Y.; Graeber, S.; Kovacs, I.; Lee, W.D.; Waggoner, J.; Cui, J.; White, A.D.; Bossy, B.; Martinou, J.C.; Youle, R.J.; Lipton, S.A.; Ellisman, M.H.; Perkins, G.A.; Bossy-Wetzel, E. Nitric oxide-induced mitochondrial fission is regulated by dynamin-related GTPases in neurons (2006), EMBO J., 25, 3900-3911.
Organisms: Rattus norvegicus
Natural substrates and products: GTP + H2O => GDP + phosphate
Localisation: cytoplasm; mitochondrial inner membrane (Drp1 assembles into large complexes at future scission sites on the inner mitochondrial membrane); mitochondrial outer membrane (Drp1 binds to mitochondrial outer membrane via Fis1); mitochondrion
Source tissue: neuron (cortical neuron)
Variants: K38A (dominant-negative mutant)
Application: medicine (it is shown that mitochondrial fission plays a causal role in neuronal demise, blocking fission by dominant-negative mutant Drp1K38A prevents mitochondrial fragmentation and rescues neurons from degeneration and cell death evoked by NO or rotenone); medicine (mitochondrial fission plays a causal role in neuronal demise, blocking fission by wild-type Mfn1 prevents mitochondrial fragmentation and rescues neurons from degeneration and cell death evoked by NO or rotenone)
Names used: Drp1; dynamin GTPase; dynamine-related GTPase; GTPase dynamin-related protein 1; Mfn1; mitofusin 1

Sever, S.; Skoch, J.; Newmyer, S.; Ramachandran, R.; Ko, D.; McKee, M.; Bouley, R.; Ausiello, D.; Hyman, B.T.; Bacskai, B.J. Physical and functional connection between auxilin and dynamin during endocytosis (2006), EMBO J., 25, 4163-4174.
Organisms: Rattus norvegicus
Natural substrates and products: GTP + H2O => GDP + phosphate
KM: 0.025 mM for GTP (I690K mutant, high salt); 0.025 mM for GTP (I690K mutant, low salt); 0.025 mM for GTP (K694A mutant, low salt); 0.028 mM for GTP (I690K mutant, + GAP); 0.031 mM for GTP (wild-type dynamin, + GAP); 0.033 mM for GTP (K694A mutant, + GAP); 0.035 mM for GTP (wild-type dynamin, low salt); 0.04 mM for GTP (wild-type dynamin, high salt); 0.044 mM for GTP (K694A mutant, high salt)
Localisation: cytoplasm; membrane
Source tissue: IMCD cell; kidney
Variants: I690K (mutant is assembly incompetent and inactive for endocytosis); K44A (mutant of dynamin that cannot bind GTP); K694A (mutant of dynamin that increases the rate of endocytosis owing to impaired assembly into higher order structures)
Subunits: dimer; assembly into higher order structures such as rings or spirals; tetramer (dynamin dimers need to oligomerize into tetramers for efficient GTP binding)
Cloning: adenovirus expressing the dynamin mutant K44A is constructed
Names used: dynamin; dynamin-2

Tanaka, A.; Kobayashi, S.; Fujiki, Y. Peroxisome division is impaired in a CHO cell mutant with an inactivating point-mutation in dynamin-like protein 1 gene (2006), Exp. Cell Res., 312, 1671-1684.
Organisms: Cricetulus griseus
Natural substrates and products: GTP + H2O => GDP + phosphate
Localisation: peroxisome
Source tissue: CHO cell; CHO-K1 cell; ZP121 cell (CHO cell line)
Variants: G363D (mutant shows dominant-negative activity to normal DLP1, mutation causes lipid transport deficiency)
Cloning: a CHO-K1 cDNA library in the pSPORT vector is screened, the PCR product, derived from a positive clone, is cloned using the vectors pcDNA3.1Zeo+Myc6-, pcDNA3.1Zeo+Flag-, pcDNA3.1Zeo+HA2-, and pGEX6P-2, DLP1 cDNA from ZP121 is subcloned into pGEM-Teasy
Purification: DLP1 and its variants are expressed as glutathione-S-transferase-fusion proteins in Escherichia coli and are purified with glutathione-Sepharose beads
Names used: DLP1; dynamin-like protein 1

Soulet, F.; Schmid, S.L.; Damke, H. Domain requirements for an endocytosis-independent, isoform-specific function of dynamin-2 (2006), Exp. Cell Res., 312, 3539-3545.
Organisms: Homo sapiens, Rattus norvegicus
Natural substrates and products: GTP + H2O => GDP + phosphate [Homo sapiens, Rattus norvegicus]
Variants: Dyn2DELTAPRD (truncation mutant lacking the C-terminal proline-arginine-rich domain, PRD) [Rattus norvegicus]; Dyn2I684K (point mutation to render Dyn2 defective in oligomerization and self-assembly) [Rattus norvegicus]; Dyn2I684KDELTAPRD (point mutation to render Dyn2 defective in oligomerization and self-assembly) [Rattus norvegicus]; Dyn2S45N (point mutation to render Dyn2 defective in GTP binding) [Rattus norvegicus]; Dyn2S45N/I684K (point mutations to render Dyn2 defective in GTP binding and in oligomerization and self-assembly) [Rattus norvegicus]; DynII690K (point mutation to render Dyn1 defective in oligomerization and self-assembly) [Homo sapiens]
Subunits: heterotetramer (Dyn1 can interfere with Dyn2 or Dyn2 mutants, Dyn2-Dyn1, Dyn2S45N-Dyn1 and Dyn2-Dyn1I690K heteromers are formed) [Homo sapiens]; heterotetramer (Dyn2 can interfere with Dyn2 mutants or Dyn1, Dyn2-Dyn1, Dyn2S45N-Dyn1 and Dyn2-Dyn1I690K heteromers are formed) [Rattus norvegicus]; homotetramer [Homo sapiens, Rattus norvegicus]
Cloning: the vectors pcDNA3.1 and pADT3T7tet are used, recombinant adenoviruses are produced in HEK293-Cre cells [Homo sapiens, Rattus norvegicus]
Names used: dynamin GTPase [Homo sapiens, Rattus norvegicus]; dynamin-1 (human dynamin-1aa splice variant) [Homo sapiens]; dynamin-2 (rat dynamin-2ba splice variant) [Rattus norvegicus]

Xi, Q.; Pauer, G.J.; Ball, S.L.; Rayborn, M.; Hollyfield, J.G.; Peachey, N.S.; Crabb, J.W.; Hagstrom, S.A. Interaction between the photoreceptor-specific tubby-like protein 1 and the neuronal-specific GTPase dynamin-1 (2007), Invest. Ophthalmol. Vis. Sci., 48, 2837-2844.
Organisms: Mus musculus
Natural substrates and products: GTP + H2O => GDP + phosphate
Source tissue: outer plexiform layer; photoreceptor (photoreceptor cell); retina
Variants: GST-Dyn1-C (single domain of dynamin-1, constructed for the identification of the interaction domains between dynamin-1 and TULP1); GST-Dyn1-N (single domain of dynamin-1, constructed for the identification of the interaction domains between dynamin-1 and TULP1); GST-Dyn1-PRD (single domain of dynamin-1, constructed for the identification of the interaction domains between dynamin-1 and TULP1)
Molecular weight: 95000 Da (identified in immunoprecipitation experiments by MS/MS sequence analysis)
Cloning: the full-length mouse dynamin-1 cDNA isolated from retina is subcloned into the pGEX-2TK vector, the construct is used to generate three different dynamin-1 domain constructs, the N-terminal domain, aa 1-520, the proline-rich domain, aa 750-814, and the C-terminal domain, aa 521-814
Purification: glutathione S-transferase dynamin-1 fusion constructs are expressed in Escherichia coli BL21 cells, the proteins are purified using glutathione-Sepharose 4B beads
Application: medicine (dynamin-1 interacts with TULP1, TULP1 is a photoreceptor-specific protein that is mutated in retinitis pigmentosa)
Names used: dynamin GTPase; dynamin-1; GTPase dynamin-1

Taguchi, N.; Ishihara, N.; Jofuku, A.; Oka, T.; Mihara, K. Mitotic phosphorylation of dynamin-related GTPase Drp1 participates in mitochondrial fission (2007), J. Biol. Chem., 282, 11521-11529.
Organisms: Rattus norvegicus
Natural substrates and products: GTP + H2O => GDP + phosphate
Inhibitors (-): human Drp1 is knocked down in HeLa cells by the specific siRNA
Localisation: mitochondrion
Post-translational modification: phosphoprotein (Drp1 is specifically phosphorylated in mitosis by Cdk1/cyclin B on Ser-585)
Variants: S126A (mutation in the potential recognition site for Cdk1/cyclin B); S136A (mutation in the potential recognition site for Cdk1/cyclin B); S585A (exogenous expression of unphosphorylated mutant S585A leads to reduced mitotic mitochondrial fragmentation); S71A (mutation in the potential recognition site for Cdk1/cyclin B)
Cloning: the cDNA of rat Drp1 is subcloned into pEGFP-N1 and p3xFLAG-CMV-10 for transfection of HeLa cells, and in pET28a for expression in Escherichia coli
Purification: recombinant His-Drp1 proteins are purified by metal-chelating resin and further purified by ion exchange chromatography
Names used: Drp1; dynamin-retated GTPase Drp1

Wells, R.C.; Picton, L.K.; Williams, S.C.; Tan, F.J.; Hill, R.B. Direct binding of the dynamin-like GTPase, Dnm1, to mitochondrial dynamics protein Fis1 is negatively regulated by the Fis1 N-terminal arm (2007), J. Biol. Chem., 282, 33769-33775.
Organisms: Saccharomyces cerevisiae
Natural substrates and products: GTP + H2O => GDP + phosphate
Localisation: mitochondrion; peroxisome
Cloning: DNA encoding the full-length Dnm1 protein is cloned into the pMALc2x vector for expression in Escherichia coli Rosetta cells
Purification: using amylose affinity chromatography, cleavage of the MBP fusion tag
Application: medicine (three autosomal dominant neuropathies in humans are caused by defects in mitochondrial fusion, and a defect in mitochondrial fission is reported as being lethal, mitochondrial morphology is proposed to be maintained by a balance of mitochondrial fusion and fission involving at least four dynamin-like GTPases)
Names used: DLP1; Dnm1; Drp1; dynamin-like GTPase

Kirchhausen, T.; Macia, E.; Pelish, H.E. Use of dynasore, the small molecule inhibitor of dynamin, in the regulation of endocytosis (2008), Methods Enzymol., 438, 77-93.
Organisms: Homo sapiens
Natural substrates and products: GTP + H2O => GDP + phosphate
Inhibitors (-): dynasore (noncompetitive inhibitor of dynamin GTPase activity)
Molecular weight: 100000 Da
pH optimum: 7.2 (radioactive assay for the GTPase activity); 7.5 (colorimetric GTPase activity assay)
Temperature optimum: 22 °C (colorimetric GTPase activity assay at room temperature); 22 °C (radioactive assay for the GTPase activity)
Cloning: a 6-His N-terminal-tagged human dynamin2, lacking the C-terminal proline-rich domain, is constructed, cloned into the pET28a vector for expression in Escherichia coli BL21DE3 cells; human dynamin is expressed in SF9 insect cells, using the Bac-to-Bac baculovirus expression system a full-length cDNA encoding human dynamin1 containing a 6His-tag is subcloned into pFastBac, a bacmid is generated after transposition in Escherichia coli
Purification: using Ni-NTA and hydroxyapatite chromatography
Names used: dynamin; dynamin1; dynamin2

Charneau, S.; Bastos, I.M.; Mouray, E.; Ribeiro, B.M.; Santana, J.M.; Grellier, P.; Florent, I. Characterization of PfDYN2, a dynamin-like protein of Plasmodium falciparum expressed in schizonts (2007), Microbes Infect., 9, 797-805.
Organisms: Plasmodium falciparum, Plasmodium falciparum FcB1
Protein: DYN2 (Q8IJ32) [Plasmodium falciparum, Plasmodium falciparum FcB1]
Natural substrates and products: GTP + H2O => GDP + phosphate [Plasmodium falciparum, Plasmodium falciparum FcB1]
Localisation: apicoplast [Plasmodium falciparum]; cytoplasm [Plasmodium falciparum]; endoplasmic reticulum [Plasmodium falciparum]; Golgi apparatus [Plasmodium falciparum]
Source tissue: schizont [Plasmodium falciparum]
Molecular weight: 83000 Da (determind by SDS-PAGE and Western-blotting) [Plasmodium falciparum]
pH optimum: 8 (GTPase assay) [Plasmodium falciparum]
Temperature optimum: 22 °C (GTPase assay at room temperature) [Plasmodium falciparum]
Cloning: into the pT-Adv vector, into pET-15b for expression in Escherichia coli BL21DE3codon-plus cells, a 711 bp fragment corresponding to the GTPase N-terminal domain into pET-22b, and into the pSynXIV VI+X3 vector for recombinat expression in the BEV system [Plasmodium falciparum]
Purification: using a nickel-agarose column [Plasmodium falciparum]
Renaturation: the DYN2 N-terminal and the full-length protein, expressed in BL21DE3codon-plus cells, are purified from inclusion bodies under denaturing conditions [Plasmodium falciparum]
Names used: DYN2 [Plasmodium falciparum]; dynamin GTPase [Plasmodium falciparum]; dynamin2 [Plasmodium falciparum]; PfDYN2 [Plasmodium falciparum]

Zhao, L.; Shi, X.; Li, L.; Miller, D.J. Dynamin 2 associates with complexins and is found in the acrosomal region of mammalian sperm (2007), Mol. Reprod. Dev., 74, 750-757.
Organisms: Mus musculus
Natural substrates and products: GTP + H2O => GDP + phosphate
Localisation: acrosome; cytoplasm (dynamin 2 is localized in the cytoplasm of meiotic germ cells)
Source tissue: spermatid; testis
Molecular weight: 100000 Da (dynamin 2 interacts with complexin in a GST-pulldown assay, it is identified by SDS-PAGE and Westernblotting and by mass spectroscopy)
Names used: dynamin 2

Misaka, T.; Murate, M.; Fujimoto, K.; Kubo, Y. The dynamin-related mouse mitochondrial GTPase OPA1 alters the structure of the mitochondrial inner membrane when exogenously introduced into COS-7 cells (2006), Neurosci. Res., 55, 123-133.
Organisms: Mus musculus
Protein: Opa1 (P58281)
Natural substrates and products: GTP + H2O => GDP + phosphate
Localisation: mitochondrial inner membrane
Variants: D273A (OPA1 missense mutation associated with autosomal dominant optic atrophy); E270K (OPA1 missense mutation associated with autosomal dominant optic atrophy); K301A (loss of function mutation within the G1 GTP-binding domain)
Molecular weight: anti-mOPA1 antibodies detect a double band of approximately 90 and 80 kDa
Cloning: wild-type mOPA1 and its mutants are subcloned into the mammalian expression vector pCNX2 for transfection of COS-7 cells
Application: medicine (mutations in the dynamin family GTPase OPA1 are reportedly the cause of autosomal dominant optic atrophy)
Names used: dynamin-related GTPase; mOPA1; OPA1

Zhang, J.; Lawrance, G.A.; Chau, N.; Robinson, P.J.; McCluskey, A. From Spanish fly to room-temperature ionic liquids (RTILs): synthesis, thermal stability and inhibition of dynamin 1 GTPase by a novel class of RTILs (2008), New J. Chem., 32, 28-36.
Organisms: Ovis aries
Natural substrates and products: GTP + H2O => GDP + phosphate
Activators (+): phosphatidylserine liposomes
Inhibitors (-): 4-(N,N-dimethyl-N-butyl-N-ethyl)-4-aza-10-oxatricyclo[5.2.1]decane-3,5-dione methanesulfonate; 4-(N,N-dimethyl-N-dodecyl-N-ethyl)-4-aza-10-oxatricyclo[5.2.1]decane-3,5-dione bromide; 4-(N,N-dimethyl-N-dodecyl-N-ethyl)-4-aza-10-oxatricyclo[5.2.1]decane-3,5-dione methanesulfonate; 4-(N,N-dimethyl-N-dodecyl-N-propyl)-4-aza-10-oxa-6-ethyltricyclo[5.2.1]decane-3,5-dione methanesulfonate; 4-(N,N-dimethyl-N-dodecyl-N-propyl)-4-aza-10-oxa-6-methyltricyclo[5.2.1]decane-3,5-dione methanesulfonate; 4-(N,N-dimethyl-N-dodecyl-N-propyl)-4-aza-10-oxatricyclo[5.2.1]decane-3,5-dione bromide; 4-(N,N-dimethyl-N-dodecyl-N-propyl)-4-aza-10-oxatricyclo[5.2.1]decane-3,5-dione methanesulfonate; 4-(N,N-dimethyl-N-octadecyl-N-ethyl)-4-aza-10-oxatricyclo[5.2.1]decane-3,5-dione bromide; 4-(N-methyl-N-ethylpiperidine)-4-aza-10-oxatricyclo[5.2.1]decane-3,5-dione methanesulfonate
IC50: 0.0023 mM for 4-(N,N-dimethyl-N-octadecyl-N-ethyl)-4-aza-10-oxatricyclo[5.2.1]decane-3,5-dione bromide; 0.0068 mM for 4-(N,N-dimethyl-N-dodecyl-N-propyl)-4-aza-10-oxa-6-ethyltricyclo[5.2.1]decane-3,5-dione methanesulfonate; 0.0084 mM for 4-(N,N-dimethyl-N-dodecyl-N-propyl)-4-aza-10-oxatricyclo[5.2.1]decane-3,5-dione bromide; 0.0085 mM for 4-(N,N-dimethyl-N-dodecyl-N-ethyl)-4-aza-10-oxatricyclo[5.2.1]decane-3,5-dione bromide; 0.0089 mM for 4-(N,N-dimethyl-N-dodecyl-N-ethyl)-4-aza-10-oxatricyclo[5.2.1]decane-3,5-dione methanesulfonate; 0.0112 mM for 4-(N,N-dimethyl-N-dodecyl-N-propyl)-4-aza-10-oxatricyclo[5.2.1]decane-3,5-dione methanesulfonate; 0.0118 mM for 4-(N,N-dimethyl-N-dodecyl-N-propyl)-4-aza-10-oxa-6-methyltricyclo[5.2.1]decane-3,5-dione methanesulfonate; 0.043 mM for 4-(N-methyl-N-ethylpiperidine)-4-aza-10-oxatricyclo[5.2.1]decane-3,5-dione methanesulfonate; 0.404 mM for 4-(N,N-dimethyl-N-butyl-N-ethyl)-4-aza-10-oxatricyclo[5.2.1]decane-3,5-dione methanesulfonate
pH optimum: 7.5 (malachite green GTPase assay)
Temperature optimum: 37 °C (malachite green GTPase assay)
Names used: dynamin 1 GTPase

Tang, D.; Ade, J.; Frye, C.A.; Innes, R.W. A mutation in the GTP hydrolysis site of Arabidopsis dynamin-related protein 1E confers enhanced cell death in response to powdery mildew infection (2006), Plant J., 47, 75-84.
Organisms: Arabidopsis thaliana
Natural substrates and products: GTP + H2O => GDP + phosphate
Localisation: mitochondrion
Source tissue: root
Variants: P77L (edr3 mutant, GTP hydrolysis is blocked, but not GTP binding)
Molecular weight: 69800 Da (predicted molecular mass)
pI: 7.5 (predicted pI-value)
Cloning: for identification of the EDR3 gene a cosmid library using BAC F27H5 DNA is constructed, for investigation of the subcellular localization a green fluorescent protein fusion to the N-terminus of DRP1E is used
Application: agriculture (the edr3 mutant displays enhanced disease resistance to Erysiphe cichoracearum and enhanced susceptibility to Botrytis cinerea)
Names used: DRP1E; dynamin-related protein 1E

Newton, A.J.; Kirchhausen, T.; Murthy, V.N. Inhibition of dynamin completely blocks compensatory synaptic vesicle endocytosis (2006), Proc. Natl. Acad. Sci. USA, 103, 17955-17960.
Organisms: Rattus norvegicus
Natural substrates and products: GTP + H2O => GDP + phosphate
Inhibitors (-): dynasore
Localisation: synapse (hippocampal synapse)
Source tissue: neuron (hippocampal neuron)
Names used: dynamin

Bosch, B.; Grigorov, B.; Senserrich, J.; Clotet, B.; Darlix, J.L.; Muriaux, D.; Este, J.A. A clathrin-dynamin-dependent endocytic pathway for the uptake of HIV-1 by direct T cell-T cell transmission (2008), Antiviral Res., 80, 185-193.
Organisms: Homo sapiens
Protein: DNM2 (P50570)
Natural substrates and products: the complete HIV-1 particle transfer from the effector cells to target primary T CD4+ lymphocytes requires the presence of dynamin
Source tissue: T-lymphocyte
Names used: Dyn; dynamin

Vela, E.M.; Colpitts, T.M.; Zhang, L.; Davey, R.A.; Aronson, J.F. Pichinde virus is trafficked through a dynamin 2 endocytic pathway that is dependent on cellular Rab5- and Rab7-mediated endosomes (2008), Arch. Virol., 153, 1391-1396.
Organisms: Homo sapiens
Protein: DNM2 (P50570)
Natural substrates and products: Pichinde virus infection of host cells is dependent on cellular dynamin 2
Variants: K44A (dominant negative mutant)
Cloning: expressed in Vero cells
Names used: DYN2; dynamin 2 (dynamin 2 is a GTPase involved in clathrin-mediated endocytosis during viral entry)

Liu, X.; Yuan, Z.; Chung, M. MUC1 intra-cellular trafficking is clathrin, dynamin, and rab5 dependent (2008), Biochem. Biophys. Res. Commun., 376, 688-693.
Organisms: Homo sapiens
Natural substrates and products: MUC1-CT endocytosis is dynamin dependent
Inhibitors (-): dynasore (specific inhibitor of dynamin GTP hydrolysis)
Cloning: expressed in CHO cells
Names used: dynamin